TRADD
Type: protein
Organism: Homo sapiens
Identifier: Q15628
Protein name: Tumor necrosis factor receptor type 1-associated DEATH domain protein

Targets:
- TRADD up-regulates the activity of BIRC2 by binding. PMID 8943045
- TRADD up-regulates the activity of CASP8 by binding. PMID 14585074
- TRADD up-regulates the activity of FADD by binding. PMID 8565075, PMID 18545270
- TRADD up-regulates the activity of RIPK1 by binding. PMID 8612133
- TRADD up-regulates TRAF1 by binding. PMID 10629108
- TRADD up-regulates the activity of TRAF2 by binding. PMID 27383048, PMID 14585074, PMID 18621737
- TRADD up-regulates TRAF5 by binding. PMID 19632174